Organism: Homo sapiens
Category: Metabolite Pathway / Drug Action

Compounds and other labels in the diagram:
Calcium; Manganese; N-Acetylneuraminic acid; Protein; Sialic acid; Zanamivir

Summary:
Zanamivir, also known as Relenza, is an inhibitor of the viral neuraminidase protein. This antiviral is used to treat and prevent influenza A and B infections. By interacting with the neuraminidase, Zabamivir renders the influenza virus unable to escape its host cell. Neuraminidases are essential for the cleaving of the terminal sialic acids on the glycosylated HA during the virus budding to facilitate its release. In consequence, the virus will not be able to infect other cells. This molecule is available as an intravenous solution or as a powder for inhalation.

References:
PMID 29126136, PMID 4362431, PMID 8502295, PMID 18694948, PMID 18582202, PMID 15828835, PMID 11752352

Pathway: Zanamivir Action Pathway (SMP0126040, PW127615)